Organism: Saccharomyces cerevisiae S288C
Source: CYC2008 curated catalogue

Subunits:
1. GCD10
2. GCD14

Method: Co-purification
References: PMID 10779558

Complex: Gcd10p/Gcd14p complex